EDNRB: innate immunity interactions
Curated in InnateDB. Organism: Homo sapiens.

- EDN1 physically associates with EDNRB (physical association). saturation binding, epithelial, kidney cell line, PMID 12972292